EC 1.1.1.39: malate dehydrogenase (decarboxylating) (BRENDA) (part 1 of 3)
Reaction: (S)-malate + NAD+ = pyruvate + CO2 + NADH
Class: Oxidoreductases > Acting on the CH-OH group of donors > With NAD+ or NADP+ as acceptor
Synonyms: AT2g13560, At4g00570, AZC3656 protein, cytosolic malic enzyme, decarboxylating NAD-malic enzyme, dehydrogenase, malate, diphosphate nucleotide dependent malic enzyme, DMA, DME, m-NAD-ME, malic enzyme, malic enzyme 2, malic enzyme-NAD, ME, ME-NAD, ME1, ME2, mitochondrial malic enzyme, mitochondrial NAD(P)+-dependent malic enzyme, mitochondrial NAD+-dependent malic enzyme, mitochondrial NAD-malic enzyme, mNAD-ME1, mNAD-ME2, NAD(P)+-malic enzyme, NAD+-dependent malic enzyme, NAD-dependent malate dehydrogenase (decarboxylating), NAD-dependent malic enzyme, NAD-dependent malic enzyme 1, NAD-dependent malic enzyme 2, NAD-malate dehydrogenase, NAD-malic enzyme, NAD-ME, NAD-ME1, NAD-ME2, NAD-MEH, NAD-preferring malic enzyme, NAD-preferring ME, NAD-specific malic enzyme, pyruvic-malic carboxylase
BRENDA pathways: C4 and CAM-carbon fixation; gluconeogenesis; photosynthesis
KEGG pathways: Carbon fixation in photosynthetic organisms; Microbial metabolism in diverse environments; Pyruvate metabolism
MetaCyc pathways: C4 photosynthetic carbon assimilation cycle, NAD-ME type; C4 photosynthetic carbon assimilation cycle, NADP-ME type; C4 photosynthetic carbon assimilation cycle, PEPCK type; L-carnitine degradation II; L-malate degradation II; anaerobic energy metabolism (invertebrates, mitochondrial); chitin deacetylation; gluconeogenesis I

Artus, N.N.; Edwards, G.E. NAD-malic enzyme from plants (1985), FEBS Lett., 182, 225-233.
Organisms: Atriplex spongiosa, Brassica oleracea, Crassula argentea, Solanum tuberosum
Substrates and products: malate + NAD+ -> pyruvate + CO2 + NADH + H+ [Solanum tuberosum, Brassica oleracea, Crassula argentea, Atriplex spongiosa]
Cofactors: NAD+ (cofactor) [Solanum tuberosum, Brassica oleracea, Crassula argentea, Atriplex spongiosa]
Source tissue: bud [Solanum tuberosum, Brassica oleracea]; tuber [Solanum tuberosum]
Molecular weight: 120000 Da (dimer, non-denaturing PAGE) [Crassula argentea]; 170000 Da (dimer, gel filtration) [Solanum tuberosum]; 230000 Da (tetramer, non-denaturing PAGE) [Crassula argentea]; 279000 Da (tetramer, gel filtration) [Atriplex spongiosa]; 400000 Da (octamer, gel filtration) [Brassica oleracea]; 490000 Da (octamer, non-denaturing PAGE) [Crassula argentea]; 490000 Da (octamer, gel filtration, enzyme in octameric aggregation state) [Solanum tuberosum]

Willeford, K.O.; Wedding, R.T. pH Effects on the activity and regulation of the NAD malic enzyme (1987), Plant Physiol., 84, 1084-1087.
Organisms: Solanum tuberosum
Substrates and products: malate + NAD+ -> pyruvate + CO2 + NADH + H+
Cofactors: NAD+ (cofactor)
Inhibitors (-): Bromopyruvate
Source tissue: tuber
pH optimum: 6.7 (enzyme complexed to Mg2+ and NAD+); 7 (catalytically competent enzyme-substrate complex formed upon binding malate)
pH range: 5.8-7.6 (pH 5.8: about 60% of maximal activity, pH 7.6: about 40% of maximal activity)
Stability: photooxidation with methylene blue
Oxidation stability: photooxidation with methylene blue

Willeford, K.O.; Wedding, R.T. Evidence for a multiple subunit composition of plant NAD malic enzyme (1987), J. Biol. Chem., 262, 8423-8429.
Organisms: Crassula argentea, Solanum tuberosum
Substrates and products: malate + NAD+ -> pyruvate + CO2 + NADH + H+ [Solanum tuberosum, Crassula argentea]
Cofactors: NAD+ (cofactor) [Solanum tuberosum, Crassula argentea]
Specific activity: 81.5 µmol/min/mg [Crassula argentea]
Subunits: x * 55000, alpha, + x * 61000, beta, SDS-PAGE [Crassula argentea]
Molecular weight: 55000 Da (x * 55000, alpha, + x * 61000, beta, SDS-PAGE) [Crassula argentea]; 61000 Da (x * 55000, alpha, + x * 61000, beta, SDS-PAGE) [Crassula argentea]

Willeford, K.O.; Wedding, R.T. Regulation of the NAD malic enzyme from Crassula (1986), Plant Physiol., 80, 792-795.
Organisms: Crassula argentea
Substrates and products: malate + NAD+ -> pyruvate + CO2 + NADH + H+
Cofactors: NAD+ (cofactor)
Source tissue: leaf
Subunits: the enzyme exists in at least three aggregational states: dimer, tetramer and octamer

Day, D.A.; Neuburger, M.; Douce, R. Activation of NAD-linked malic enzyme in intact plant mitochondria by exogenous coenzyme A (1984), Arch. Biochem. Biophys., 231, 233-242.
Organisms: Brassica oleracea, Solanum tuberosum
Protein: var. urgenta [Solanum tuberosum]
Natural substrates and products: (S)-malate + NAD+ -> ? (the enzyme plays a special role in the decarboxylation of C4 acids to pyruvate and CO2, which are used in subsequent photosynthesis. pH, NAD+, and coenzyme A levels in the matrix act together to regulate (S)-malate oxidation) [Solanum tuberosum, Brassica oleracea]
Substrates and products: malate + NAD+ -> pyruvate + CO2 + NADH + H+ [Solanum tuberosum, Brassica oleracea]
Cofactors: NAD+ (cofactor) [Solanum tuberosum, Brassica oleracea]
Activators (+): coenzyme A (serves to broaden the pH-optimum, at pH 7.5 approximately 4fold stimulation, the effect is more marked when HCO3 is also present, below pH 7 no effect on activity) [Solanum tuberosum, Brassica oleracea]
Inhibitors (-): oxaloacetate [Brassica oleracea, Solanum tuberosum]
Localisation: mitochondrion [Solanum tuberosum, Brassica oleracea]
Source tissue: bud [Solanum tuberosum, Brassica oleracea]

Canellas, P.F.; Wedding, R.T. Kinetic properties of NAD malic enzyme from cauliflower (1984), Arch. Biochem. Biophys., 229, 414-425.
Organisms: Brassica oleracea
Protein: var. botrytis
Reaction and mechanism: (S)-malate + NAD+ = pyruvate + CO2 + NADH + H+ (sequential mechanism, each of the substrate pairs binds randomly to the enzyme)
Substrates and products: malate + NAD+ -> pyruvate + CO2 + NADH + H+ (no decarboxylation of malate in absence of either Mg2+ or NAD+)
Cofactors: NAD+ (cofactor)
Metals and ions: Co2+ (can replace Mg2+ in activation. Km: 0.018 mM); Mg2+ (no decarboxylation of malate in absence of either Mg2+ or NAD+. Km: 0.04 mM); Mn2+ (can replace Mg2+ in activation)
Inhibitors (-): KCNO; NEM
KM: 0.47 mM for NAD+ (with 30 mM Mg2+); 0.48 mM for NAD+ (with 8 mM Mg2+); 0.5 mM for NAD+ (with 80 mM Mg2+)
Source tissue: floret

Voegele, R.T.; Mitsch, M.J.; Finan, T.M. Characterization of two members of a novel malic enzyme class (1999), Biochim. Biophys. Acta, 1432, 275-285.
Organisms: Sinorhizobium meliloti
Substrates and products: (S)-malate + NADP+ <=> pyruvate + CO2 + NADPH; malate + NAD+ => pyruvate + CO2 + NADH + H+; no decarboxylation of oxaloacetate
Cofactors: NAD+ (cofactor); NADP+ (cofactor)
Activators (+): ADP (slight stimulstion); aspartate (stimulates); ATP (slight stimulstion); fructose 1,6-bisphosphate (stimulates); fumarate (stimulates); succinate (stimulates)
Inhibitors (-): acetyl-CoA (potent inhibitor); bicarbonate; D-Tartrate; DL-lactate; glyoxylate; malonate; NADH; oxaloacetate; phosphoenolpyruvate; pyruvate; Tartronate
KM: 0.089 mM for NAD+; 1.56 mM for NADP+
Specific activity: 45.2 µmol/min/mg
Subunits: x * 82000, SDS-PAGE
Molecular weight: 82000 Da (x * 82000, SDS-PAGE)
Storage: -20°C, stable for several weeks; 4°C, loss of activity upon prolonged storage

Wedding, R.T.; Black, M.K. Physical and kinetic properties and regulation of the NAD malic enzyme purified from leaves of Crassula argentea (1983), Plant Physiol., 72, 1021-1028.
Organisms: Crassula argentea
Reaction and mechanism: (S)-malate + NAD+ = pyruvate + CO2 + NADH + H+ (sequential mechanism)
Substrates and products: (S)-malate + NADP+ -> pyruvate + CO2 + NADPH (14% of the activity with NAD+); malate + NAD+ <=> pyruvate + CO2 + NADH + H+ (activity of the reverse reaction is 1.5% of that of the forward reaction); pyruvate + CO2 + NADH <=> (S)-malate + NAD+ (activity is 1.5% of the decarboxylation of (S)-malate)
Cofactors: NAD+ (cofactor); NADP+ (cofactor); NADP+ (14% of the activity with NAD+)
Metals and ions: Mg2+ (uses Mg2+ or Mn2+ as the required divalent cation); Mn2+ (divalent cation required, Mg2+ or Mn2+)
Activators (+): 1-N6-etheno-CoA (activates); AMP (competitive activation); coenzyme A (activates); fructose 1,6-bisphosphate (activates); fumarate (fumarate2- is a strong activator); phosphoenolpyruvate (activates at low concentrations, decativation at high concentrations)
Inhibitors (-): citrate (competitive); Cl-; NADH (product inhibition); phosphoenolpyruvate (activates at low concentrations, deactivation at high concentrations); pyruvate (product inhibition)
KM: 0.12 mM for NADH (activation by Mn2+); 0.59 mM for (S)-malate (activation by Mn2+); 0.77 mM for NAD+ (activation by Mg2+); 0.8 mM for (S)-malate (activation by Mn2+); 6.03 mM for (S)-malate (activation by Mg2+); 13.48 mM for CO2 (activation by Mg2+); 15.03 mM for pyruvate (activation by Mn2+)
Specific activity: 35.4 µmol/min/mg
Source tissue: leaf
Molecular weight: 119000 Da (dimer, disc gel electrophoresis); 231000 Da (tetramer, disc gel electrophoresis); 350000 Da (non-denaturing PAGE); 491000 Da (tetramer, disc gel electrophoresis)

Hatch, M.D.; Tsuzuki, M.; Edwards, G.E. Determination of NAD malic enzyme in leaves of C4 plants (1982), Plant Physiol., 69, 483-491.
Organisms: Amaranthus retroflexus
Substrates and products: malate + NAD+ -> pyruvate + CO2 + NADH + H+
Cofactors: NAD+ (cofactor)
Specific activity: design of an assay procedure to minimize the influence of (S)-malate dehydrogenase and other factors
Localisation: mitochondrion
Source tissue: leaf

Wedding, R.T.; Canellas, P.F.; Black, M.K. Slow transients in the activity of the NAD malic enzyme from Crassula (1981), Plant Physiol., 68, 1416-1423.
Organisms: Crassula argentea
Reaction and mechanism: (S)-malate + NAD+ = pyruvate + CO2 + NADH + H+ (slow reaction transient in the form of a lag before reaching a steady-state rate in assay)
Substrates and products: malate + NAD+ -> pyruvate + CO2 + NADH + H+
Cofactors: NAD+ (cofactor)
Metals and ions: Mg2+ (activation by Mg2+ or Mn2+); Mn2+ (activation by Mn2+ or Mg2+)
Source tissue: leaf
pH optimum: 7.1 (activated by Mg2+); 7.46 (activated by Mn2+)

Grover, S.D.; Canellas, P.F.; Wedding, R.T. Purification of NAD malic enzyme from potato and investigation of some physical and kinetic properties (1981), Arch. Biochem. Biophys., 209, 396-407.
Organisms: Solanum tuberosum
Protein: var. Chieftan
Substrates and products: (S)-malate + NADP+ -> pyruvate + CO2 + NADPH; malate + NAD+ -> pyruvate + CO2 + NADH + H+
Cofactors: NAD+ (cofactor); NADP+
Metals and ions: Mg2+ (activation by Mg2+ or Mn2+); Mn2+ (activation by Mn2+ or Mg2+)
KM: 0.3 mM for NADP+ (activation by Mn2+); 0.5 mM for NAD+ (activation by Mn2+); 0.76 mM for (S)-malate (with NAD+ and Mn2+); 0.9 mM for NAD+ (activation by Mg2+); 1.7 mM for NADP+ (with NADP+ as coenzyme); 4.2 mM for (S)-malate (with NADP+ and Mn2+); 12.3 mM for (S)-malate (with NADP+ and Mg2+); 14 mM for (S)-malate (with NAD+ and Mg2+)
kcat: 617 s-1 for (S)-malate
Specific activity: 72.5 µmol/min/mg
Source tissue: tuber
Subunits: octamer (alpha4beta4, 4 * 61000 + 4 * 58000, SDS-PAGE)
Molecular weight: 58000 Da (alpha4beta4, 4 * 61000 + 4 * 58000, SDS-PAGE); 61000 Da (alpha4beta4, 4 * 61000 + 4 * 58000, SDS-PAGE); 490000 Da (gel filtration in presence of 5 mM dithiothreitol and 2 mM MgCl2)
pH optimum: 6.4 (activity with NADP+ and Mg2+); 6.5 (activity with NADP+ and Mn2+); 6.8 (activity with NAD+)

Canellas, P.F.; Wedding, R.T. Substrate and metal ion interactions in the NAD+ malic enzyme from cauliflower (1980), Arch. Biochem. Biophys., 199, 259-264.
Organisms: Brassica oleracea
Reaction and mechanism: (S)-malate + NAD+ = pyruvate + CO2 + NADH + H+ (rapid equilibrium reaction of the intersecting type)
Substrates and products: (S)-malate + NAD+ -> ?; malate + NAD+ -> pyruvate + CO2 + NADH + H+ (ionized malic acid is the true substrate)
Cofactors: NAD+ (cofactor)
KM: 12.54 mM for (S)-malate

Hoek, H.B.; Pearson, D.J.; Olembo, N.K. Nicotinamide-adenine dinucleotide-linked malic enzyme in flight muscle of the tse-tse fly (Glossina) and other insects (1976), Biochem. J., 160, 253-262.
Organisms: Apis mellifera, Glossina austeni, Glossina longipennis, Glossina morsitans, Glossina pallidipes, Heliocarpus sp., Odontotermes sp., Periplaneta americana, Sarcophaga sp., Schistocerca gregaria, Spodoptera exempta
Substrates and products: (S)-malate + NADP+ -> pyruvate + CO2 + NADPH (at 1.5% of the activity with NAD+) [Glossina morsitans]; malate + NAD+ -> pyruvate + CO2 + NADH + H+ [Schistocerca gregaria, Apis mellifera, Glossina longipennis, Glossina austeni, Glossina pallidipes, Sarcophaga sp., Periplaneta americana, Odontotermes sp., Spodoptera exempta, Heliocarpus sp.]; malate + NAD+ => pyruvate + CO2 + NADH + H+ [Glossina morsitans]
Cofactors: NAD+ (cofactor) [Schistocerca gregaria, Apis mellifera, Glossina longipennis, Glossina morsitans, Glossina austeni, Glossina pallidipes, Sarcophaga sp., Periplaneta americana, Odontotermes sp., Spodoptera exempta, Heliocarpus sp.]; NADP+ (at 1.5% of the activity with NAD+) [Glossina morsitans]
Metals and ions: Mg2+ (completely dependent on the presence of Mg2+ or Mn2+) [Glossina morsitans]; Mn2+ (completely dependent on the presence of Mg2+ or Mn2+) [Glossina morsitans]
KM: 0.21 mM for NAD+ [Glossina morsitans]; 2.5 mM for (S)-malate [Glossina morsitans]
Specific activity: 24 µmol/min/mg [Glossina morsitans]
Localisation: cytosol (30% of the activity) [Glossina morsitans]; mitochondrion (65% of the activity) [Glossina morsitans]; mitochondrion (predominantly in the matrix space) [Glossina morsitans]
Source tissue: flight muscle [Glossina morsitans]
pH optimum: 7.6-7.9 [Glossina morsitans]
pH range: 7-8.7 (pH 7.0: about 30% of maximal activity, pH 8.7: about 45% of maximal activity) [Glossina morsitans]

Hatch, M.D.; Mau, S.L.; Kagawa, T. Properties of leaf NAD malic enzyme from plants with C4 pathway photosynthesis (1974), Arch. Biochem. Biophys., 165, 188-200.
Organisms: Amaranthus edulis, Atriplex spongiosa, Panicum miliaceum
Substrates and products: (S)-malate + NADP+ -> pyruvate + CO2 + NADPH (15% of the activity with NAD+) [Atriplex spongiosa]; malate + NAD+ -> pyruvate + CO2 + NADH + H+ [Panicum miliaceum, Atriplex spongiosa, Amaranthus edulis]
Cofactors: NAD+ (cofactor) [Panicum miliaceum, Atriplex spongiosa, Amaranthus edulis]; NADP+ (15% of the activity with NAD+) [Atriplex spongiosa]
Metals and ions: Mg2+ (no activation by Mg2+) [Panicum miliaceum, Atriplex spongiosa, Amaranthus edulis]; Mn2+ (absolute requirement for Mn2+, no activation by Mg2+) [Panicum miliaceum, Atriplex spongiosa, Amaranthus edulis]
Activators (+): coenzyme A (increases activity) [Panicum miliaceum, Atriplex spongiosa, Amaranthus edulis]; SO42- (activates) [Atriplex spongiosa]
Inhibitors (-): (S)-malate (above 10 mM) [Atriplex spongiosa]; bicarbonate [Amaranthus edulis, Atriplex spongiosa]; HCO3- [Atriplex spongiosa]
KM: 0.3 mM for NAD+ [Atriplex spongiosa]
Source tissue: leaf (bundle sheath) [Panicum miliaceum, Atriplex spongiosa, Amaranthus edulis]
Molecular weight: 300000 Da (gel filtration) [Atriplex spongiosa]
pH optimum: 6.9 (with NAD+, without activator) [Atriplex spongiosa]; 6.9 (activity with NADP+) [Atriplex spongiosa]; 7.2 (with NAD+ plus CoA) [Atriplex spongiosa]
Stability: freezing of crude enzyme extract treated on Sephadex G-25 destroys activity [Atriplex spongiosa]
Storage: crude and partially purified enzyme retains activity for several months when stored as a protein suspension in 75% saturated (NH4)2SO4 solution [Atriplex spongiosa]

Mounib, M.S. NAD- and NADP-malic enzymes in spermatozoa of mammals and fish (1974), FEBS Lett., 48, 79-84.
Organisms: Bos taurus, Gadidae, Homo sapiens, salmon
Substrates and products: malate + NAD+ -> pyruvate + CO2 + NADH + H+ [Homo sapiens, Bos taurus, salmon, Gadidae]
Cofactors: NAD+ (cofactor) [Homo sapiens, Bos taurus, salmon, Gadidae]
Source tissue: spermatozoon [Homo sapiens, Bos taurus, salmon, Gadidae]

Lin, R.C.; Davis, E.J. Malic enzymes of rabbit heart mitochondria. Separation and comparison of some characteristics of a nicotinamide adenine dinucleotide-preferring and a nicotinamide adenine dinuclweotide phosphate-specific enzyme (1974), J. Biol. Chem., 249, 3867-3875.
Organisms: Oryctolagus cuniculus
Substrates and products: (S)-malate + NADP+ => pyruvate + CO2 + NADPH; malate + NAD+ => pyruvate + CO2 + NADH + H+; no decarboxylation of oxaloacetate
Cofactors: NAD+ (cofactor); NADP+
Metals and ions: Mg2+ (Mn2+ or Mg2+ required); Mg2+ (Km with NAD+: 4.25 mM, Km with NADP+: 13.3 mM); Mn2+ (Mn2+ or Mg2+ required); Mn2+ (Km with NAD+: 0.14 mM, Km with NADP+: 0.81 mM)
Inhibitors (-): ATP (competitive with respect to (S)-malate); oxalate
KM: 0.1 mM for NAD+ (activation by Mn2+); 0.82 mM for NAD+ (activation by Mg2+); 1.32 mM for NADP+ (activation by Mn2+); 3.2 mM for (S)-malate (with NAD+ as coenzyme, activation by Mn2+); 6.12 mM for NADP+ (activation by Mg2+); 9.8 mM for (S)-malate (with NADP+ as coenzyme, activation by Mn2+); 13 mM for (S)-malate (with NAD+ as coenzyme, activation by Mg2+); 22.5 mM for (S)-malate (with NADP+ as coenzyme, activation by Mg2+)
Localisation: mitochondrion
Source tissue: heart
Molecular weight: 270000 Da (gel filtration)
pH optimum: 7

Eyzaguirre, J.; Cornwell, E.; Borie, G.; Ramirez, B. Two malic enzymes in Pseudomonas aeruginosa (1973), J. Bacteriol., 116, 215-221.
Organisms: Pseudomonas aeruginosa
Substrates and products: (S)-malate + NADP+ <=> pyruvate + CO2 + NADPH; malate + NAD+ <=> pyruvate + CO2 + NADH + H+
Cofactors: NAD+ (cofactor)
Metals and ions: Mg2+ (bivalent metal ion required, Mn2+ is more effective than Mg2+); Mn2+ (bivalent metal ion required, Mn2+ is more effective than Mg2+)
KM: 0.52 mM for (S)-malate
Molecular weight: 200000 Da (sucrose density gradient centrifugation); 270000 Da (gel filtration)

Hrdy, I.; Mertens, E. Purification and partial characterization of malate dehydrogenase (decarboxylating) from Tritrichomonas foetus hydrogenosomes (1993), Parasitology, 107, 379-385.
Organisms: Tritrichomonas suis
Substrates and products: (S)-malate + NADP+ -> pyruvate + CO2 + NADPH; malate + NAD+ -> pyruvate + CO2 + NADH + H+
Cofactors: NAD+ (cofactor); NADP+ (activity is maximal 65% of the activity with NAD+)
Metals and ions: Mg2+ (activation by Mn2+, at 1 mM, is 10% and 20% higher than activation with 1 mM Mg2+ in the presence of NAD+ and NADP+); Mg2+ (completely dependent on the presence of Mg2+ or Mn2+); Mn2+ (completely dependent on the presence of Mg2+ or Mn2+)
KM: 0.018 mM for NAD+; 0.1 mM for (S)-malate (with NAD+ as cofactor); 0.207 mM for NADP+; 0.458 mM for (S)-malate (with NADP+ as cofactor)
Specific activity: 20.5 µmol/min/mg
Localisation: hydrogenosome
Molecular weight: 308000 Da (gel filtration)

Suye, S.; Okada, Y.; Funada, A.; Kawagoe, M.; Inuta, S. Purification and properties of malic enzyme from Pseudomonas diminuta IFO-13182 (1992), J. Ferment. Bioeng., 73, 343-347.
Organisms: Brevundimonas diminuta
Substrates and products: malate + NAD+ -> pyruvate + CO2 + NADH + H+; no decarboxylation of oxaloacetate
Cofactors: NAD+ (cofactor); NADP+ (activity with NADP+ is about twice that measured with NAD+)
Metals and ions: Mg2+ (divalent metal ion required, NAD+-linked activity shows maximal activity at 5 mM Mg2+); Ni2+ (divalent metal ion required, NADP+-linked activity exhibits a maximum at 5 mM Ni2+)
Inhibitors (-): CuSO4; EDTA; HgCl2; hydroquinone; NEM; oxalate; PCMB
KM: 5.97 mM for (S)-malate (with NAD+ as coenzyme); 8.34 mM for (S)-malate (with NADP+ as coenzyme)
Specific activity: 2.74 µmol/min/mg (NAD+-linked activity); 5.45 µmol/min/mg (NADP+-linked activity)
Subunits: decamer (10 * 64000, SDS-PAGE)
Molecular weight: 64000 Da (10 * 64000, SDS-PAGE); 680000 Da (gel filtration)
pH optimum: 7-8
pH range: 6-8.5 (about 40% of maximal activity at pH 6.0 and at pH 8.5)
Temperature optimum: 50 °C
Temperature range: 30-60 °C (30°C: about 35% of maximal activity, 60°C: about 50% of maximal activity)
pH stability: 7-9 (25°C, 5 min, stable)
Thermal stability: 45 °C (15 min, stable at or below); 55 °C (15 min, complete inactivation)

Farias de Aragao, M.E.; Jolivet, Y.; Fernandes de Melo, D.; da Guia Silva Lima, M.; Dizengremel, P. Purification and partial characterization of NAD-dependent malic enzyme isolated from Vigna unguiculata hypocotyls (1996), Plant Physiol. Biochem., 34, 363-368.
Organisms: Vigna unguiculata
Reaction and mechanism: (S)-malate + NAD+ = pyruvate + CO2 + NADH + H+ (sequential mechanism with each substrate bound randomly)
Substrates and products: malate + NAD+ -> pyruvate + CO2 + NADH + H+
Cofactors: NAD+ (cofactor)
Metals and ions: Mg2+ (preferably used as metal cofactor)
Source tissue: hypocotyl (etiolated)
Subunits: dimer (1 * 61000 + 1 * 64000, SDS-PAGE)
Molecular weight: 61000 Da (1 * 61000 + 1 * 64000, SDS-PAGE); 64000 Da (1 * 61000 + 1 * 64000, SDS-PAGE); 120000 Da (non-denaturing PAGE)
pH optimum: 6.8

Chen, F.; Okabe, Y.; Osano, K.; Tajima, S. Purification and characterization of an NAD-malic enzyme from Bradyrhizobium japonicum A1017 (1998), Appl. Environ. Microbiol., 64, 4073-4075.
Organisms: Bradyrhizobium japonicum
Substrates and products: malate + NAD+ -> pyruvate + CO2 + NADH + H+
Cofactors: NAD+ (cofactor)
Metals and ions: Mg2+ (strict requirement for a divalent cation, maximal activation at 2 mM); Mn2+ (strict requirement for a divalent cation, maximal activation at 5 mM)
Activators (+): adenosine 5'-diphosphoglucose (activates); alpha-D-glucose 1-phosphate (activation); D-fructose 6-phosphate (activation); D-glucose 6-phosphate (activation); fructose 1,6-bisphosphate (activates); gamma-amino-n-butyrate (slight activation); hydroxy-n-butyrate (slight activation); Hydroxypyruvate (slight activation); succinate (stimulates); uridine 5'-diphosphoglucose (activates)
Inhibitors (-): 2-Ketoglutarate; AMP; ATP; CoA; DL-isocitrate; fumarate; L-asparatate; malonate; phosphoenolpyruvate; pyruvate; Tartrate
Subunits: tetramer (4 * 85000, SDS-PAGE)
Molecular weight: 85000 Da (4 * 85000, SDS-PAGE); 388000 Da (gel filtration)

Liu, D.; Hwang, C.C.; Cook, P.F. Alternative substrates for malic enzyme: oxidative decarboxylation of L-aspartate (2002), Biochemistry, 41, 12200-12203.
Organisms: Ascaris suum
Reaction and mechanism: (S)-malate + NAD+ = pyruvate + CO2 + NADH + H+ (reaction mechanism of oxidative decarboxylation)
Substrates and products: (2R,3R)-erythrofluoromalate + NAD+ -> ?; (2S,3R)-tartrate + NAD+ -> ?; (S)-malate + NAD+ -> pyruvate + CO2 + NADH; L-aspartate + NAD+ -> iminopyruvate + CO2 + NADH + H+; meso-tartrate + NAD+ -> ?; enzyme shows a strict requirement for 2S-stereochemistry
Cofactors: NAD+
Metals and ions: Mg2+
Inhibitors (-): L-aspartate (slightly competitive to malate, only slight inhibition below pH 6.0)
Ki: inhibition kinetics; 58 mM for L-aspartate (pH 8.4, 25°C, versus malate); 80 mM for L-aspartate (pH 7.0, 25°C, versus malate)
KM: kinetics; 1 mM for (2S)-malate (25°C); 2 mM for (2R,3R)-erythrofluoromalate (25°C); 20 mM for (2S,3R)-tartrate (25°C, pH 7.8); 40 mM for meso-tartrate (25°C, pH 7.8); 60 mM for (2S)-aspartate (25°C)
pH optimum: pH-dependency of the reaction kinetics, overview
Temperature optimum: 25 °C (assay at)
Names used: NAD-malic enzyme

Coleman, D.E.; Rao, G.S.; Goldsmith, E.J.; Cook, P.F.; Harris, B.G. Crystal structure of the malic enzyme from Ascaris suum complexed with nicotinamide adenine dinucleotide at 2.3 A resolution (2002), Biochemistry, 41, 6928-6938.
Organisms: Ascaris suum
Reaction and mechanism: (S)-malate + NAD+ = pyruvate + CO2 + NADH + H+ (active site structure, catalytic residues are Y126, R181, K199, D295, N343, and N479)
Natural substrates and products: the Ascaris suum enzyme forms complexes with the structurally similar human enzyme
Cofactors: NAD+ (binding site structure)
Localisation: mitochondrion
Subunits: tetramer (dimer of dimers)
Crystal structure: enzyme in binary complex with NAD+, by hanging drop vapour diffusion method, from solution containing 5 mM NAD+, 10 mM tartronate, and 20 mM MgSO4, for cryoprotection soaking overnight in 100 mM Tris-HCl, pH 7.5, with 25% PEG w/v 15 mM NAD+, 10 mM 2-mercaptoethanol, and glycerol up to a final concentration of 20% v/v, X-ray diffraction structure determination and analysis at 2.3 A resolution, structure modeling
Purification: several steps
Names used: NAD-malic enzyme

Karsten, W.E.; Pais, J.E.; Rao, G.S.; Harris, B.G.; Cook, P.F. Ascaris suum NAD-malic enzyme is activated by L-malate and fumarate binding to separate allosteric sites (2003), Biochemistry, 42, 9712-9721.
Organisms: Ascaris suum
Natural substrates and products: (S)-malate + NAD+ <=> pyruvate + CO2 + NADH
Cofactors: NAD+; NADH
Metals and ions: Mg2+ (required); Mn2+ (required); the reaction is dependent on divalent metal ions
Activators (+): fumarate (activates in both reaction directions synergistically with L-malate both binding at separate allosteric sites different from the active site, R105 and K143 are involved); L-malate (activates in both reaction directions synergistically with fumarate both binding at separate allosteric sites different from the active site, R105 and K143 are involved)
Inhibitors (-): Mn2+ (inhibits the reductive carboxylation reaction, inhibitory effect is about 20fold reduced by binding of fumarate and L-malate)
KM: detailed kinetic mechanism study, steady-state kinetics
Localisation: mitochondrion
Variants: K143A (site-directed mutagenesis, malate binding residue, mutant shows highly increased kcat for malate and fumarate compared to the wild-type enzyme); R105A (site-directed mutagenesis, fumarate binding residue, mutant shows 7-8fold reduced initial velocity with malate and Mg2+ compared to the wild-type enzyme, and is no longer activated by fumarate and malate)
pH optimum: 7 (assay at)
Temperature optimum: 25 °C (assay at)
Cloning: expression of mutant enzymes in Escherichia coli strain M15
Names used: NAD-malic enzyme

Rao, G.S.J.; Coleman, D.E.; Karsten, W.E.; Cook, P.F.; Harris, B.G. Crystallographic studies on Ascaris suum NAD-malic enzyme bound to reduced cofactor and identification of an effector site (2003), J. Biol. Chem., 278, 38051-38058.
Organisms: Ascaris suum
Reaction and mechanism: (S)-malate + NAD+ = pyruvate + CO2 + NADH + H+ (reaction mechanism, active site structure, enzyme-cofactor interactions, overview)
Substrates and products: (S)-malate + NAD+ -> pyruvate + CO2 + NADH
Cofactors: binding site structure of NADH; NAD+ (conformational change upon binding)
Metals and ions: Mg2+
Inhibitors (-): Tartronate (binding site structure at the active site, competitive)
Localisation: mitochondrion
Crystal structure: quarternary complex of purified enzyme with NADH, tartronate, and Mg2+, hanging drop vapour diffusion method, from 100 mM Tris-SO4, pH 7.3, 100 mM sodium acetate, 15% PEG 4000, 5 mM NADH, 10 mM tartronate, 20 mM MgSO4, 10 mM 2-mercaptoethanol, and 0.02% sodium azide, for cryoprotection the crystals are soaked in 25% PEG 4000, 15 mM NAD+, 10 mM 2-mercaptoethanol, and 100 mM Tris-SO4, pH 7.5, for 2 h, then 24 h in the crystallization buffer plus 20% EG v/v, X-ray diffraction structure determination and analysis at 2.0 A resolution, structure modeling
Names used: ME; NAD-malic enzyme

Lara, M.V.; Drincovich, M.F.; Andreo, C.S. Induction of a crassulacean acid-like metabolism in the C(4) succulent plant, Portulaca oleracea L: study of enzymes involved in carbon fixation and carbohydrate metabolism (2004), Plant Cell Physiol., 45, 618-626.
Organisms: Portulaca oleracea
Natural substrates and products: (S)-malate + NAD+; comment, then products: enzyme is involved in carbon fixation and metabolism, regulation of the pathways, overview pyruvate + CO2 + NADH
Substrates and products: (S)-malate + NAD+ -> pyruvate + CO2 + NADH; (S)-malate + NAD+ enzyme is involved in carbon fixation and metabolism, regulation of the pathways, overview; products: pyruvate + CO2 + NADH
Cofactors: NAD+
Metals and ions: Mg2+
Inhibitors (-): water stress reduces the enzyme activity in vivo
Localisation: cytosol; mitochondrion; no activity in chloroplasts and nuclei
Source tissue: leaf; plant
Temperature optimum: 30 assay at
Names used: NAD-malic enzyme
Specific activity (µmol/min/mg): 0.017 water stress plants at daytime or at nighttime; 0.036 control plants at daytime; 0.107 control plants at nighttime
pH Optimum: 7.3 assay at

Kuo, C.W.; Hung, H.C.; Tong, L.; Chang, G.G. Metal-induced reversible structural interconversion of human mitochondrial NAD(P)+-dependent malic enzyme (2004), Proteins, 54, 404-411.
Organisms: Homo sapiens
Cofactors: NAD+; NADP+
Metals and ions: Mn2+ (reversible structural interconversion to the Lu3+-binding form, metal binding site structure)
Inhibitors (-): Lu3+ (strong inhibition, reversible slow-binding mechanism, reversible structural interconversion to the Mn2+-binding form, metal binding site structure)
Ki: inhibition kinetics; 0.0048 mM for Lu3+ (isomerized enzyme form, pH 7.4, 30°C); 0.148 mM for Lu3+ (native enzyme form, pH 7.4, 30°C)
Localisation: mitochondrion
pH optimum: 7.4 (assay at)
Temperature optimum: 30 °C (assay at)
Names used: m-NAD-ME; mitochondrial NAD(P)+-dependent malic enzyme

Tao, X.; Yang, Z.; Tong, L. Crystal structures of substrate complexes of malic enzyme and insights into the catalytic mechanism (2003), Structure, 11, 1141-1150.
Organisms: Homo sapiens
Reaction and mechanism: (S)-malate + NAD+ = pyruvate + CO2 + NADH + H+ (catalytic mechanism, malate is bound deeply in the active site, Mn2+ catalyzes the entire reaction, Lys183 is the general base for oxidation, Tyr112-Lys183 functions as the general acid-base pair to catalyze the tautomerization of the enolpyruvate product from decarboxylation to pyruvate, substrate and cofacor binding modes)
Natural substrates and products: (S)-malate + NAD(P)+ <=> pyruvate + CO2 + NAD(P)H
Cofactors: NAD+; NADH; NADP+; NADPH
Metals and ions: Mn2+ (required)
Activators (+): fumarate (allosteric activator)
Localisation: mitochondrion
Crystal structure: enzyme complexed with the natural substrate malate or pyruvate, NAD+ or NADH, Mn2+, and the allosteric activator fumarate, X-ray diffraction structure determination and analysis at 2.1 A resolution, structure modeling
Names used: malic enzyme

Mitsch, M.J.; Cowie, A.; Finan, T.M. Malic Enzyme Cofactor and Domain Requirements for Symbiotic N2-fixation by Sinorhizobium meliloti (2006), J. Bacteriol., 189, 160-168.
Organisms: Sinorhizobium meliloti
Natural substrates and products: (S)-malate + NAD+ <=> pyruvate + CO2 + NADH (the enzyme plays a role in symbiotic N2 fixation, overview)
Substrates and products: (S)-malate + NAD+ <=> pyruvate + CO2 + NADH
Cofactors: NAD+; NADH
Source tissue: bacteroid (the level of the enzyme in wild-type bacteroids is not limiting for N2-fixation)
Variants: expression of the tme gene, EC 1.1.1.40, under the control of the dme promoter, cannot restore the N2 fixation activity which is lost in dme mutant cells in alfalfa root nodules, despite elevated levels of TME within bacteroids, no symbiotic nitrogen fixation occurs in dme mutant strains, overview
Names used: diphosphate nucleotide dependent malic enzyme; DME; NAD+-dependent malic enzyme

Karsten, W.E.; Cook, P.F. Multiple roles of arginine 181 in binding and catalysis in the NAD-malic enzyme from Ascaris suum (2007), Biochemistry, 46, 14578-14588.
Organisms: Ascaris suum
Natural substrates and products: (S)-malate + NAD+ <=> pyruvate + CO2 + NADH
Substrates and products: (S)-malate + NAD+ <=> pyruvate + CO2 + NADH (the NAD-malic enzyme catalyzes the oxidative decarboxylation of (S)-malate via oxaloacetate, Arg181 is within hydrogen bonding distance of the 1-carboxylate of malate in the active site of the enzyme and interacts with the carboxamide side chain of the nicotinamide ring of NADH, but not with NAD+)
Cofactors: Arg181 is within hydrogen bonding distance of the 1-carboxylate of malate in the active site of the enzyme and interacts with the carboxamide side chain of the nicotinamide ring of NADH, but not with NAD+; NAD+; NADH
Metals and ions: Mg2+; NH4+ (partially rescues the activity of the R181Q mutant by binding in the pocket vacated by the guanidinium group of R181, 2 mol of ammonia bind per mole of active sites, high-affinity Km is 0.7 mM, low-affinity Km is 420 mM)
Inhibitors (-): oxalate (very tight binding inhibitor of the NAD-malic enzyme)
Ki: inhibition patterns by measuring the initial rate as a function of malate or NAD+ with NAD+ or malate maintained equal to its Km at different fixed concentrations of oxalate, including zero, Ki, 2Ki, and 4Ki at pH 7.0 and 30 mM free Mg2+; 0.006 mM for oxalate (pH 7.0, 25°C, recombinant wild-type enzyme)
KM: kinetics of wild-type and mutant enzymes, primary deuterium and 13C isotope effects of mutant R181Q in the absence and presence of ammonium ions, overview; 0.035 mM for NAD+ (pH 8.5, 25°C, recombinant wild-type enzyme); 0.07 mM for NAD+ (pH 8.5, 25°C, recombinant mutant R181Q); 0.53 mM for (S)-malate (pH 8.5, 25°C, recombinant wild-type enzyme); 2-3 mM for (S)-malate (pH 8.5, 25°C, recombinant mutant R181Q in presence of 60 mM guanidinium); 8 mM for (S)-malate (pH 8.5, 25°C, recombinant mutant R181Q, in presence of 60 mM NH4+); 50 mM for (S)-malate (pH 8.5, 25°C, recombinant mutant R181Q); 57 mM for (S)-malate (pH 8.5, 25°C, recombinant mutant R181K)
Variants: R181K (site-directed mutagenesis, the mutant shows a 100fold increase in the Km for malate, a 30fold increase in the Ki for oxalate, and a 10fold increase in Ki for NADH, but only a slight or no change in KNAD compared to the wild-type enzyme); R181Q (site-directed mutagenesis, the mutant shows a 100fold increase in the Km for malate, a 30fold increase in the Ki for oxalate, and a 10fold increase in Ki for NADH, but only a slight or no change in KNAD compared to the wild-type enzyme. The activity of the R181Q mutant can be partially rescued by ammonium ion likely by binding in the pocket vacated by the guanidinium group of R181)
pH optimum: 8.5 (assay at, oxidation reaction)
Temperature optimum: 25 °C (assay at, oxidation reaction)
Names used: NAD-malic enzyme